Pathway: L-proline biosynthesis
Organism: Synechocystis sp. (strain ATCC 27184 / PCC 6803 / Kazusa)

Class: Amino-acid biosynthesis

Sub-pathway: L-glutamate 5-semialdehyde from L-glutamate
Step 1 of 2: Glutamate 5-kinase, gene proB (slr2035), UniProt P73071, EC 2.7.2.11
  L-glutamate + ATP = L-glutamyl 5-phosphate + ADP [RHEA:14877]
  Location: Cytoplasm
  Function: Catalyzes the transfer of a phosphate group to glutamate to form L-glutamate 5-phosphate.
  Evidence for the pathway: by sequence model
Step 2 of 2: Gamma-glutamyl phosphate reductase 1, gene proA1 (sll0373), UniProt P54902, EC 1.2.1.41
  L-glutamate 5-semialdehyde + phosphate + NADP(+) = L-glutamyl 5-phosphate + NADPH + H(+) [RHEA:19541]
  Location: Cytoplasm
  Evidence for the pathway: by sequence model
Step 2 of 2: Gamma-glutamyl phosphate reductase 2, gene proA2 (sll0461), UniProt Q55167, EC 1.2.1.41
  L-glutamate 5-semialdehyde + phosphate + NADP(+) = L-glutamyl 5-phosphate + NADPH + H(+) [RHEA:19541]
  Location: Cytoplasm
  Function: Catalyzes the NADPH-dependent reduction of L-glutamate 5-phosphate into L-glutamate 5-semialdehyde and phosphate. The product spontaneously undergoes cyclization to form 1-pyrroline-5-carboxylate.
  Evidence for the pathway: by sequence model

Sub-pathway: L-proline from L-glutamate 5-semialdehyde
Step 1 of 1: Pyrroline-5-carboxylate reductase, gene proC (slr0661), UniProt P74572, EC 1.5.1.2
  L-proline + NADP(+) = (S)-1-pyrroline-5-carboxylate + NADPH + 2 H(+) [RHEA:14109]
  L-proline + NAD(+) = (S)-1-pyrroline-5-carboxylate + NADH + 2 H(+) [RHEA:14105]
  Location: Cytoplasm
  Evidence for the pathway: by sequence model
